3-(4-Methylpent-3-en-1-yl)pent-2-enedioyl-CoA
KEGG compound C01291
Also called: Isohexenyl-glutaconyl-CoA

## Properties
  Formula: C32H50N7O19P3S
  Exact mass: 961.2095
  Mol weight: 961.76

## Reactions
  3-Hydroxy-3-(4-methylpent-3-en-1-yl)glutaryl-CoA <=> 3-(4-Methylpent-3-en-1-yl)pent-2-enedioyl-CoA + H2O (R03493, EC 4.2.1.57)
  ATP + Geranoyl-CoA + HCO3- <=> ADP + Orthophosphate + 3-(4-Methylpent-3-en-1-yl)pent-2-enedioyl-CoA (R03494, EC 6.4.1.5)

## Pathways
  Pinene, camphor and geraniol degradation (map00907)
  Microbial metabolism in diverse environments (map01120)

## Classification
  Lipids > FA  Fatty acyls > FA07 Fatty esters > FA0705 Fatty acyl CoAs

## Cross-references
  PubChem: 4510
  ChEBI: 15480
  LIPIDMAPS: LMFA07050197
  J-GLOBAL: J2.732.417G
